2-(4-acetoxyphenyl)-2-chloro-N-methylethylamine
Mus musculus, Comparative Toxicogenomics Database, MeSH C104564

2-(4-acetoxyphenyl)-2-chloro-N-methylethylamine results in decreased expression of protein:
- Cd44, Ifng, Il17a, Itgal (PMID 19997594)

2-(4-acetoxyphenyl)-2-chloro-N-methylethylamine affects the expression of mRNA:
- Mmp13 (PMID 19997594)

Interactions in context:
- BCL2 protein results in decreased susceptibility to 2-(4-acetoxyphenyl)-2-chloro-N-methylethylamine (PMID 19997594)
- NR3C1 protein promotes the reaction [2-(4-acetoxyphenyl)-2-chloro-N-methylethylamine results in decreased expression of MMP13 mRNA] (PMID 19997594)
- NR3C1 protein results in increased susceptibility to 2-(4-acetoxyphenyl)-2-chloro-N-methylethylamine (PMID 19997594)

Effects on cell and tissue processes:
- 2-(4-acetoxyphenyl)-2-chloro-N-methylethylamine results in increased negative regulation of interleukin-17 production, in T-Lymphocytes (PMID 19997594)
- 2-(4-acetoxyphenyl)-2-chloro-N-methylethylamine results in increased negative regulation of T cell cytokine production, in T-Lymphocytes (PMID 19997594)
- 2-(4-acetoxyphenyl)-2-chloro-N-methylethylamine results in increased negative regulation of type II interferon production, in T-Lymphocytes (PMID 19997594)
- 2-(4-acetoxyphenyl)-2-chloro-N-methylethylamine results in increased positive regulation of apoptotic process, in Thymocytes (PMID 19997594)
- 2-(4-acetoxyphenyl)-2-chloro-N-methylethylamine results in increased positive regulation of apoptotic process, in Neurons, Tumor Cells, Cultured (PMID 19997594)
- 2-(4-acetoxyphenyl)-2-chloro-N-methylethylamine results in increased positive regulation of apoptotic process, in Embryo, Mammalian, Fibroblasts (PMID 19997594)
- BCL2 protein inhibits the reaction [2-(4-acetoxyphenyl)-2-chloro-N-methylethylamine results in increased positive regulation of apoptotic process], in Thymocytes, Tumor Cells, Cultured (PMID 19997594)
